MNXR176812: RXN-4443.c

Reaction: Alkanes = a long-chain fatty alcohol
Not balanced or not checked.

The same reaction in each source database:
- ModelSEED rxn23933 (RXN-4443.c): Alkanes = Long-chain-alcohols
